# Pepstatin
KEGG compound C00773

[Properties]
* Formula: C34H63N5O9
* Exact mass: 685.4626
* Mol weight: 685.8921

[Comment]
* Same as: D03818

[Cross-references]
* CAS: 26305-03-3
* PubChem: 4035
* ChEBI: 7989
* NIKKAJI: J17.063A
